Organism: Homo sapiens

Complexes listed under this subunit:
- [this subunit] x8 [PDB; PDB:2h4u, PDB:3f5o, PDB:2f0x]

Subunit: ACOT13